(E)-Phenylacetaldoxime (cpd20962) in ModelSEED biochemistry

formula C8H9NO, charge 0, mass 135.0; SMILES O/N=C/Cc1ccccc1; InChIKey CXISHLWVCSLKOJ-VQHVLOKHSA-N

Synonyms: (1E)-phenylacetaldehyde oxime; (1E)-phenylethanal oxime; (E)-Phenylacetaldehyde oxime; N-[(1E)-2-phenylethylidene]hydroxylamine

KEGG C19714; ChEBI 47793

Formed in:
- 2 NADPH + 2 O2 + L-Phenylalanine + 2 H+ => 3 H2O + 2 NADP + CO2 + (E)-Phenylacetaldoxime (rxn16422, EC 1.14.13.124)
- H+ + N,N-Dihydroxy-L-phenylalanine => H2O + CO2 + (E)-Phenylacetaldoxime (rxn16425, EC 1.14.13.124)
- 2 O2 + L-Phenylalanine + 2 reduced [NADPH--hemoprotein reductase] <=> 3 H2O + CO2 + 2 H+ + (E)-Phenylacetaldoxime + 2 oxidized [NADPH--hemoprotein reductase] (rxn50160)
Consumed in:
- (E)-Phenylacetaldoxime <=> (Z)-Phenylacetaldehyde oxime (rxn39977)
- NADPH + O2 + H+ + L-Cysteine + (E)-Phenylacetaldoxime => 2 H2O + NADP + S-(Phenylacetothiohydroximoyl)-L-cysteine (rxn40413)
- O2 + (E)-Phenylacetaldoxime + reduced [NADPH--hemoprotein reductase] <=> 2 H2O + H+ + Mandelonitrile + oxidized [NADPH--hemoprotein reductase] (rxn53270)
- O2 + GSH + (E)-Phenylacetaldoxime + reduced [NADPH--hemoprotein reductase] <=> 2 H2O + H+ + S-[(Z)-Phenylacetohydroximoyl]-L-glutathione + oxidized [NADPH--hemoprotein reductase] (rxn53278)
- O2 + (E)-Phenylacetaldoxime + reduced [NADPH--hemoprotein reductase] <=> H2O + H+ + 2-phenylacetonitrile oxide + oxidized [NADPH--hemoprotein reductase] (rxn53279)